uncharacterized protein
KEGG ortholog K09794

Functional classification
* KEGG Orthology (KO) > Not Included in Pathway or Brite > Poorly characterized > Function unknown

Genes in model organisms
* Escherichia coli K-12 MG1655: ydcH
* Pseudomonas aeruginosa PAO1: PA4611

Cross-references
* COG: COG2841
